Kinetic measurements of one enzymatic reaction
Drosophila lebanonensis: alcohol dehydrogenase (EC 1.1.1.1).
  - forward direction; recombinant; pH 9.5, 23.5 °C; concentration(S-(-)-1-Phenylethanol) 5e-05 to 0.1 M, concentration(NAD+) 0.0005 M, kcat 2.5 s^-1, Km(S-(-)-1-Phenylethanol) 0.0039 M, kcat/Km(S-(-)-1-Phenylethanol) 640 M^-1 s^-1

Reaction: NAD+ + S-(-)-1-Phenylethanol <-> NADH + H+ + Acetophenone (SABIO-RK)
Pathways: Degradation of aromatic compounds; Ethylbenzene degradation; Microbial metabolism in diverse environments
KEGG Reaction: R05352
MetaNetX Reaction: MNXR109504
Rhea Reaction: 28201
MetaCyc Reaction: RXN-1302